GRM1: pathway-derived functional interactions
Reactome functional interaction network. Organism: Homo sapiens.

GRM1 is acted on by [catalysis, shared input] CYSLTR1, CYSLTR2.
GRM1 is acted on by [expression control] REST.
GRM1 is functionally linked, without direction, to [same complex, shared input] DLG2, DLG3, DLG4, DLGAP1, DLGAP2, DLGAP3, DLGAP4, GNA11, GNA14, GNA15, GNAQ, GNB1, GNG10, GNG12, GNG13, GNG2, GNG3, GNG4, GNG5, GNG7, GNG8, GNGT1, GNGT2, HOMER1, HOMER2, HOMER3, NLGN1, NLGN2, NLGN3, NLGN4X, NLGN4Y, NRXN1, NRXN2, NRXN3, SHANK1, SHANK2, SHANK3.